SynGO synapse annotation of Egln1
GO-CAM causal activity model. Organism: Mus musculus.
Rationale: Complicated story: Egl nine homolog 1; PHD2 is a oxygen sensor that is known to hydroxylate proline residues in target proteins. The E3 ubiquitin ligase von Hippel-Lindau (VHL) is known to ubiquitinate these hydroxylated proteins triggering proteasomal degradation. This paper shows that Egl nine homolog 1; PHD2 is involved in the remodelling of dendritic spines. This remodeling involves proline-hydroxylation of Filamin and its degradation via VHL. Fig.3: "Phd2 Silencing Impairs Dendritic Spine Maturation" - "At 14 DIV, Phd2 silencing reduced dendritic protrusion density and the frequency of spines with a head, whereas it increased protrusion length (Figures 3C, 3D, and 3G-3I). Hypoxia did not further alter these parameters in Phd2-silenced MHNs (Figures 3E-3I)...Phd2 silencing also impaired synaptic density, as revealed by the reduced number of vGlut1+/PSD-95+ co-clusters (Figures 3J-3L) and synaptophysin+ clusters (Figures S4M-S4Q)." Fig.3: "Loss of PHD2 Impairs Dendritic Spine Maturation" - "Compared with control RFP+ neurons, YFP+ or CFP+ PHD2-deficient cells had reduced protrusion density and increased protrusion length (Figure S4U). Similar results were obtained in MNHs from mice lacking PHD2 in neurons (PHD2NKO) (Figures 3M-3Q; Figure S4V). " - "Thus, PHD2-mediated hydroxylation is required to induce dendritic spine maturation." Fig.3: "Phd2 Regulates Dendritic Spine and Synaptic Density In Vivo" - "Analysis of dendritic spines in the hippocampal CA1 region on postnatal day 15 (P15) revealed that spine density was reduced in shPhd2 neurons in vivo (Figure 3T; Figures S6A and S6B)." Fig.4: - "FLNA Is Expressed in Dendritic Filopodia and Spines" - "FLNA Is Stabilized by Hypoxia, DMOG, or PHD2 Knockdown" Fig.5: - "PHD2 Interacts with Domains D21-D23 of FLNA" - "PHD2 Hydroxylates Proline Residues P2309 and P2316 in FLNA" Fig.6: - "VHL Regulates FLNA Protein Levels" - "VHL Ubiquitinates FLNA" Fig.7: - "FLNA Levels Determine Dendritic Spine Morphology" - "We explored whether Flna silencing reverted the phenotype induced by silencing Phd2. We co-transfected MHNs with tdT together with scr or Flna-specific shRNA (shFlna) alone or together with shPhd2. shFlna reduced FLNA protein levels by 59% ± 8% (n = 3, p < 0.05). Silencing of Flna in MHNs alone increased protrusion length without affecting the protrusion density or the number of spines with a head (Figures 7M-7S). However, in Phd2-silenced MHNs, Flna silencing largely prevented the switch to a more immature spine phenotype (Figures 7M-7S). Thus, FLNA is required for the spine morphology changes induced by PHD2 knockdown.". Experimental description: - "We prepared postsynaptic density (PSD) fractions from 2-week-old wild-type (WT) mice" - Dissociated cultures are of rat and mouse species (both were tested and reported to give comparable results)
Gene products: Egln1

Annotated activities:
1. activity of Egln1 [PMID 26972007]
   part of: regulation protein catabolic process at postsynapse (occurs in glutamatergic synapse (part of hippocampal formation)) [PMID 26972007]